Pathway figure: Proposed mechanism of the Co(II) porphyrin-catalyzed route to o-amino-azobenzenes via o-amino-azides
Paper: Porphyrin Co(III)-Nitrene Radical Mediated Pathway for Synthesis of o-Aminoazobenzenes. Monalisa Goswami, et al. Molecules. 2018 May;23(5):1052. PMC6102545, SF3
